acetate conversion to acetyl-CoA

Source: MetaCyc pathway diagram

Processes:
1. coenzyme A + acetate + ATP => diphosphate + AMP + acetyl-CoA
   catalysed by: Acs; AcsA (needs or is activated by 3-hydroxypropanoate); ACS (inhibited by acetoacetate, propanoate); acetyl CoA synthetase 2; acetyl CoA synthetase 1

Identifier: PWY0-1313
